L-tryptophan degradation via pyruvate pathway in Aeropyrum pernix (strain ATCC 700893 / DSM 11879 / JCM 9820 / NBRC 100138 / K1)

Class: Amino-acid degradation

Sub-pathway: indole and pyruvate from L-tryptophan
Step 1 of 1: Probable tryptophanase, gene tnaA (APE_1275), UniProt Q9YCI2, EC 4.1.99.1
  L-tryptophan + H2O = indole + pyruvate + NH4(+) [RHEA:19553]
  Cofactors: pyridoxal 5'-phosphate
